A compound

[Properties]
* Formula: C14H19NO3
* Exact mass: 249.1365
* Mol weight: 249.3056

The compound described above: 1-(4-Methoxyphenyl)-3-(4-morpholinyl)-1-propanone
KEGG compound C15032
Also called: 4'-Methoxy-3-morpholino-propiophenone

[Cross-references]
* PubChem: 17396029
* ChEBI: 79554
* NIKKAJI: J2.791.759C
